Leptin, IGFBP3, and rapamycin suppress the IGF-1 signaling pathway to preserve naïve T cells and promote longevity
Metabolic Syndrome, Hormones, and Maintenance of T Cells during Aging. Hui-Chen Hsu, et al. Curr Opin Immunol. ;22(4):541-548. PMC2937064, Figure 1

Leptin, IGFBP3, and rapamycin suppress the IGF-1 signaling pathway to preserve naïve T cells and promote longevity. IGF-1 signaling through the IRS proteins, which bind to the p110 subunit of phosphatidylinositol 3-kinase (PI-3K), leads to the generation of phosphatidylinositol 3,4,5-triphosphate (PIP3) and phosphorylation of AKT by phosphoinositide dependent kinase (PDK1). Phosphorylation of AKT leads to subsequent activation of mTOR and phosphorylates or inactivates a family of apoptosis-inducing forkhead transcription factors, including forkhead box O1 (FOXO1 or FKHR), forkhead box O3 (FOXO3, or FKHRL1), and forkhead box O4 (MLLT-7, FOXO4 or AFX). Life-long enhanced IGF-1 signaling pathway is associated with shortening of lifespan. In contrast, inhibition of mTOR by dietary restriction or rapamycin has been shown to be associated with longevity in mammals. It has recently been shown that increased levels of factors such as leptin and IGFBP3 that can inhibit the IGF-1 signaling pathway, are also associated with preservation of naïve CD8 T cells in human nonagenarians.

Automatic matches of the figure's words to Homo sapiens gene names (unchecked): JAK2, IGFBP3, CD27, IGF1, STAT3, PDK1, MTOR
